XRN2 (5'-3' exoribonuclease 2)
Homo sapiens, PhosphoSitePlus regulatory sites

Protein type: Cell development/differentiation; EC 3.1.13.-; Nucleolus; RNA processing; RNA-binding; Ribonuclease
UniProt: Q9H0D6

Modified sites with a known effect (1):
- T439 phosphorylation: FTPSGILtPHALGSR | domain XRN_M | function: molecular association, regulation; enzymatic activity, induced | process: transcription, inhibited | other binding: DNA (induced) | PMID 26728557
